DDX54: pathway-derived functional interactions
Reactome functional interaction network. Organism: Homo sapiens.

DDX54 is acted on by [activation, same complex, shared input] ESR1, ESR2.